Neuraminidase (gene NA, UniProt Q9EA42, HMDBP14295)

Organism: Influenza A virus (A/swine/Colorado/1/1977(H3N2))
EC: 3.2.1.18
Specific function: Catalyzes the removal of terminal sialic acid residues from viral and cellular glycoconjugates. Cleaves off the terminal sialic acids on the glycosylated HA during virus budding to facilitate virus release. Additionally helps virus spread through the circulation by further removing sialic acids from the cell surface. These cleavages prevent self-aggregation and ensure the efficient spread of the progeny virus from cell to cell. Otherwise, infection would be limited to one round of replication. Described as a receptor-destroying enzyme because it cleaves a terminal sialic acid from the cellular receptors. May facilitate viral invasion of the upper airways by cleaving the sialic acid moieties on the mucin of the airway epithelial cells. Likely to plays a role in the budding process through its association with lipid rafts during intracellular transport. May additionally display a raft-association independent effect on budding. Plays a role in the determination of host range restriction on replication and virulence. Sialidase activity in late endosome/lysosome traffic seems to enhance virus replication.
Domains: Neur (PF00064)

Gene Ontology:
Biological process: viral budding from plasma membrane; carbohydrate metabolic process
Cellular component: virion membrane; host cell plasma membrane; integral to membrane
Molecular function: exo-alpha-(2->8)-sialidase activity; exo-alpha-(2->6)-sialidase activity; exo-alpha-(2->3)-sialidase activity; metal ion binding

References:
PMID 10930664, PMID 16192481, PMID 15567494, PMID 15744059